MNXR164967: reaction in the MetaNetX namespace

Reaction: a [histone H3] N6,N6-dimethyl-L-lysine-9 + formaldehyde + CO2 + succinate = a [histone H3] N6,N6,N6-trimethyl-L-lysine-9 + 2-oxoglutarate + O2
Mass and charge balanced.
Compounds:
- a [histone H3] N6,N6-dimethyl-L-lysine-9 (MNXM1089756; metacycM:Histone-H3-K9m2), C8H17N2O*2, charge 1, SMILES [*]N[C@@H](CCCC[NH+](C)C)C([*])=O
- formaldehyde (MNXM1364673; chebi:16842), CH2O, charge 0, SMILES [H]C([H])=O
- CO2 (MNXM13; chebi:16526), CO2, charge 0, SMILES O=C=O
- succinate (MNXM25; chebi:30031), C4H4O4, charge -2, SMILES O=C([O-])CCC(=O)[O-]
- a [histone H3] N6,N6,N6-trimethyl-L-lysine-9 (MNXM1089757; metacycM:Histone-H3-K9m3), C9H19N2O*2, charge 1, SMILES [*]N[C@@H](CCCC[N+](C)(C)C)C([*])=O
- 2-oxoglutarate (MNXM1368744; chebi:16810), C5H4O5, charge -2, SMILES O=C([O-])CCC(=O)C(=O)[O-]
- O2 (MNXM735438; chebi:15379), O2, charge 0, SMILES O=O

The same reaction in each source database:
- MetaCyc RXN-20623: a [histone H3] N6,N6,N6-trimethyl-L-lysine-9 + 2-oxoglutarate + dioxygen => a [histone H3] N6,N6-dimethyl-L-lysine-9 + formaldehyde + succinate + CO2
